Organism: Methylorubrum populi (strain ATCC BAA-705 / NCIMB 13946 / BJ001) (Methylobacterium populi)

Sub-pathway: L-leucine from 3-methyl-2-oxobutanoate
Step 1 of 4: 2-isopropylmalate synthase, gene leuA (Mpop_2796), UniProt B1ZDN3, EC 2.3.3.13
  3-methyl-2-oxobutanoate + acetyl-CoA + H2O = (2S)-2-isopropylmalate + CoA + H(+) [RHEA:21524]
  Cofactors: Mn(2+)
  Location: Cytoplasm
  Evidence for the pathway: by sequence model
Step 2 of 4: 3-isopropylmalate dehydratase large subunit, gene leuC (Mpop_4879), UniProt B1ZKX6, EC 4.2.1.33
  (2R,3S)-3-isopropylmalate = (2S)-2-isopropylmalate [RHEA:32287]
  Cofactors: [4Fe-4S] cluster
  Function: Catalyzes the isomerization between 2-isopropylmalate and 3-isopropylmalate, via the formation of 2-isopropylmaleate.
  Evidence for the pathway: by sequence model
Step 2 of 4: 3-isopropylmalate dehydratase small subunit, gene leuD (Mpop_0372), UniProt B1ZI64, EC 4.2.1.33
  (2R,3S)-3-isopropylmalate = (2S)-2-isopropylmalate [RHEA:32287]
  Evidence for the pathway: by sequence model

Pathway: L-leucine biosynthesis (amino-acid biosynthesis) in Methylorubrum populi (strain ATCC BAA-705 / NCIMB 13946 / BJ001) (Methylobacterium populi).
